Enzyme: GDP-perosamine N-acetyltransferase
EC 2.3.1.227
Class: Transferases > Acyltransferases > Transferring groups other than aminoacyl groups
Systematic name: acetyl-CoA:GDP-4-amino-4,6-dideoxy-alpha-D-mannose N-acetyltransferase
Also called: perB (gene name); GDP-alpha-D-perosamine N-acetyltransferase

[Reaction]
acetyl-CoA + GDP-4-amino-4,6-dideoxy-alpha-D-mannose = CoA + GDP-4-acetamido-4,6-dideoxy-alpha-D-mannose

[Reactions in KEGG]
Acetyl-CoA + GDP-4-amino-4,6-dideoxy-alpha-D-mannose <=> CoA + GDP-4-acetamido-4,6-dideoxy-alpha-D-mannose (R10514)

[Substrates]
acetyl-CoA; GDP-4-amino-4,6-dideoxy-alpha-D-mannose

[Products]
CoA; GDP-4-acetamido-4,6-dideoxy-alpha-D-mannose

[Pathways]
O-Antigen nucleotide sugar biosynthesis (map00541)
Metabolic pathways (map01100)

[Comment]
D-Perosamine is one of several dideoxy sugars found in the O-antigen component of the outer membrane lipopolysaccharides of Gram-negative bacteria.

[Orthologs]
GDP-perosamine N-acetyltransferase (perB, wbdR, K17939)

[History]
EC 2.3.1.227 created 2013

[References]
Albermann C and Beuttler H. Identification of the GDP-N-acetyl-d-perosamine producing enzymes from Escherichia coli O157:H7. FEBS Lett 582:479-84 (2008) PMID:18201574
